DPEP1 (dipeptidase 1 (renal))
Signalling relations curated in SPIKE. Organism: Homo sapiens.

- Interacts with: KIFBP (IP) [PMID 16189514, 16713569]